# IL22RA1 (interleukin 22 receptor subunit alpha 1)

Organism: Homo sapiens
Source: PhosphoSitePlus regulatory sites

Modified sites with a known effect (2):
- Y251 phosphorylation: AVLCYLSyRYVTKPP | function: molecular association, regulation | protein binding: SHP-2 (induced) | note: necessary for IL22RA1 to mediate the IL-22-stimulated MAP kinases and STAT3 activation | PMID 20671117
- Y301 phosphorylation: SLAQPVQySQIRVSG | function: molecular association, regulation | protein binding: SHP-2 (induced) | note: necessary for IL22RA1 to mediate the IL-22-stimulated MAP kinases and STAT3 activation | PMID 20671117

Protein type: Membrane protein, integral
UniProt: Q8N6P7
